microRNA: hsa-miR-145-5p
Species: Mus musculus
Database: miRTarBase
Content: experimentally tested microRNA to target interactions; genes are those of the organism named

Weak evidence from HITS-CLIP聽, PMID 24038734 (1):
- Map1b (microtubule-associated protein 1B)
